Pathway figure: Glycolysis, TCA cycle, and gluconeogenesis in the different endosymbiotic bacteria
Paper: Metabolic Interdependence of Obligate Intracellular Bacteria and Their Insect Hosts . Evelyn Zientz, et al. Microbiol Mol Biol Rev. 2004 Dec;68(4):745-770. PMC539007, FIG. 1
Possible Homo sapiens genes, matched automatically to the figure's text: PAEP, PTS

Caption: Glycolysis, TCA cycle, and gluconeogenesis in the different endosymbiotic bacteria. In Buchnera and “Candidatus Blochmannia,” glucose is oxidized to acetyl-CoA, while in Wigglesworthia, the pathway works in the opposite, gluconeogenetic direction. In Buchnera the TCA cycle is reduced to α-ketoglutarate dehydrogenase activity only, while in “Candidatus Blochmannia” and Wigglesworthia, most energy-yielding steps are conserved. Transport systems for sugars and glutamate are indicated by colored circles or boxes. Features missing in the respective organism are highlighted in red. Steps between glycerol-3-phosphate and PEP are conserved in all endosymbionts and are not shown in the figure. Steps generating reductive power in the form of NADH or leading to ATP formation by substrate-level phosphorylation are indicated in green. αKG, α-ketoglutarate; Mqo, malate:quinone oxidoreductase; AspC, aspartate aminotransferase.
